Ppapdc3, phosphatidic acid phosphatase type 2 domain containing 3 (Macaca mulatta)

Lipid-related gene in the LIPID MAPS Proteome Database (LMP013146). Gene ID 296635. UniProt Q5FVJ3.

Synonyms: RGD1305821;
Alternate names: probable lipid phosphate phosphatase PPAPDC3; phosphatidic acid phosphatase type 2 domain-containing protein 3;
Map Location: 3p11
EC Number: 3.1.3.-